Automatic matches of the figure's words to Homo sapiens gene names (unchecked): IPMK, GRAP, MIOX, UGDH, PI3

Caption: Key DEGs and DAMs in the pathways of inositol phosphate metabolism and pentose and glucuronide interconversion. Red boxes in the flowchart indicate up-regulated metabolites in JS, Red denotes up-regulated gene expression
Paper: Joint transcriptomic and metabolomic analyses of the mechanisms of Juniperus tibetica in response to Arceuthobium oxycedri. Hongping Chen, et al. AoB Plants. 2026 Jun;18(3). PMC13267142, F10
Pathway figure: Key DEGs and DAMs in the pathways of inositol phosphate metabolism and pentose and glucuronide interconversion
